Loss of CDH1 to beta-catenin signaling pathway
KEGG network element N00257, Homo sapiens
Type: Variant

Definition:
CDH1* // CTNNB1 -> TCF/LEF => (MYC,CCND1)

Steps:
1. CDH1* has lost its interaction with CTNNB1.
2. CTNNB1 activates TCF/LEF (TCF7, TCF7L1, TCF7L2, LEF1).
3. TCF/LEF induces expression of (MYC,CCND1).

Variants:
- 999v3 (CDH1*)  CDH1 loss

Genes:
- CDH1; cadherin 1 (GeneID 999)
- CTNNB1; catenin beta 1 (GeneID 1499)
- TCF7; transcription factor 7 (GeneID 6932)
- TCF7L1; transcription factor 7 like 1 (GeneID 83439)
- TCF7L2; transcription factor 7 like 2 (GeneID 6934)
- LEF1; lymphoid enhancer binding factor 1 (GeneID 51176)
- MYC; MYC proto-oncogene, bHLH transcription factor (GeneID 4609)
- CCND1; cyclin D1 (GeneID 595)

Network maps:
- Gastric cancer (nt06261)
- WNT signaling (cancer) (nt06215)

Pathways:
- Gastric cancer (hsa05226)

Diseases:
- Gastric cancer (H00018)

References:
- Stock M and Otto F. Gene deregulation in gastric cancer. Gene 360:1-19 (2005) doi:10.1016/j.gene.2005.06.026
